Organism: Streptococcus mutans UA159
Source: RegPrecise 3
Regulator type: RNA regulatory element
Size: 2 genes in 1 operons
Method: comparative genomics reconstruction; positions are relative to the first gene's start codon

Regulated operons:
Operon COG4894-alaS
  Element: TAATTATCCTGTCAA... at -199 (score 52.1)
  COG4894 (SMU.649): hypothetical protein
  alaS (SMU.650): Alanyl-tRNA synthetase (EC 6.1.1.7)

Regulon: T-box(Ala) regulon
Biological process: Amino acid metabolism
Effector: Ala-tRNA
Regulator family: RF00230
Regulog: T-box(Ala) - Streptococcaceae
